skr-20, Protein SKR-20 (Caenorhabditis elegans)

Lipid-related gene in the LIPID MAPS Proteome Database (LMP008341). Gene ID 181445. UniProt G5EE98.

Synonyms: CELE_R12H7.5
KEGG pathways: Protein processing in endoplasmic reticulum; SCF-BTRC complex; SCF-FBW7 complex; SCF-SKP2 complex; TGF-beta signaling pathway; Ubiquitin mediated proteolysis; Wnt signaling pathway
Reactome pathways: AMER1 mutants destabilize the destruction complex; APC truncation mutants are not K63 polyubiquitinated; APC truncation mutants have impaired AXIN binding; APC/C-mediated degradation of cell cycle proteins; AXIN missense mutants destabilize the destruction complex; AXIN mutants destabilize the destruction complex, activating WNT signaling; Cell Cycle; Cell Cycle, Mitotic; Circadian Clock; Cyclin A:Cdk2-associated events at S phase entry; Cyclin D associated events in G1; Cyclin E associated events during G1/S transition; Degradation of beta-catenin by the destruction complex; Disease; G1 Phase; G1/S Transition; Mitotic G1-G1/S phases; Regulation of APC/C activators between G1/S and early anaphase; Regulation of mitotic cell cycle; S Phase; S33 mutants of beta-catenin aren't phosphorylated; S37 mutants of beta-catenin aren't phosphorylated; S45 mutants of beta-catenin aren't phosphorylated; SCF(Skp2)-mediated degradation of p27/p21; SCF-beta-TrCP mediated degradation of Emi1; Signal Transduction; Signaling by WNT in cancer; Signaling by Wnt; T41 mutants of beta-catenin aren't phosphorylated; TCF7L2 mutants don't bind CTBP; deletions in the AMER1 gene destabilize the destruction complex; deletions in the AXIN genes in hepatocellular carcinoma result in elevated WNT signaling; misspliced GSK3beta mutants stabilize beta-catenin; phosphorylation site mutants of CTNNB1 are not targeted to the proteasome by the destruction complex; truncated APC mutants destabilize the destruction complex; truncations of AMER1 destabilize the destruction complex
GO process: ubiquitin-dependent protein catabolic process (IEA)
Domains: BTB/POZ_fold; E3_ubiquit_lig_SCF_Skp; Skp1_comp; Skp1_comp_POZ; Skp1_comp_dimer